Cyclohexan-1,2-dione (cpd03643) in ModelSEED biochemistry

formula C6H8O2, charge 0, mass 112.0; SMILES O=C1CCCCC1=O; InChIKey OILAIQUEIWYQPH-UHFFFAOYSA-N

Synonyms: 1,2-cyclohexadione; 1,2-cyclohexanedione; 1,2-dioxocyclohexane; Cyclohexane-1,2-dione; cyclohexane-1,2-dione

KEGG C06105; MetaCyc CPD0-1349; ChEBI 41674

Formed in:
- NAD + 2-Hydroxycyclohexan-1-one <=> NADH + H+ + Cyclohexan-1,2-dione (rxn02347, EC 1.1.1.174)
- H+ + 6-Oxohexanoate <=> H2O + Cyclohexan-1,2-dione (rxn03456, EC 3.7.1.11)